OptFlux repository model iVS941: Cysteine Metabolism
Organism: Methanosarcina acetivorans C2A
5 reactions and 5 genes.
The model file names no subsystems; reactions are grouped by the subsystem or pathway that their identifiers have in BiGG, VMH, KEGG or MetaCyc, so a group may be only a fragment of its pathway.

1. Cysteine Desulfhydrase (CYSDS), EC 4.4.1.1, 4.4.1.28, 4.4.1.8
   L Cysteine + H2O → Hydrogen sulfide + Ammonium + Pyruvate  (cytosol)
   Genes: MA_RS13170 [MA2532] or MA_RS14210 [MA2715]

2. phosphoadenylyl sulfate reductase thioredoxin (PAPSR), EC 1.8.4.8
   3 Phosphoadenylyl sulfate + Reduced thioredoxin → 2 H + Adenosine 3 5 bisphosphate + Sulfite + Oxidized thioredoxin  (cytosol)
   Genes: MA_RS15180 [MA2894] or MA_RS15180 [MA2894]

3. serine O acetyltransferase (SERAT), EC 2.3.1.30
   Acetyl CoA + L Serine ⇌ O Acetyl L serine + CoA  (cytosol)
   Genes: MA2721

4. L sulfolactate dehydrogenase NAD (SLDx), EC 1.1.1.310
   NAD+ + L sulfolactate ⇌ 3 Sulfopyruvate + H + Nicotinamide adenine dinucleotide reduced  (cytosol)
   Genes: MA_RS19105 [MA3665]

5. thiosulfate reductase (TSR)
   H2 + Thiosulfate → Hydrogen sulfide + Sulfite  (cytosol)

Genes: MA_RS13170, MA_RS14210, MA_RS15180, MA2721, MA_RS19105